Tubulin-specific chaperone D (gene TBCD, UniProt Q9BTW9, HMDBP08607, locus 17q25.3); also called Beta-tubulin cofactor D, SSD-1, Tubulin-folding cofactor D, tfcD

Organism: Homo sapiens
General function: Involved in binding
Specific function: Tubulin-folding protein; involved in the first step of the tubulin folding pathway. Modulates microtubule dynamics by capturing GTP-bound beta-tubulin (TUBB)
Domains: TFCD_C (PF12612)

Associated metabolites:
Guanosine triphosphate

Gene Ontology:
Function: binding

References:
PMID 14702039, PMID 15489334, PMID 16625196, PMID 17974005, PMID 15498874, PMID 10231032, PMID 11110777, PMID 10722852